Sinapate (cpd00373) in ModelSEED biochemistry

formula C11H11O5, charge -1, mass 223.0; SMILES COc1cc(/C=C/C(=O)[O-])cc(OC)c1O; InChIKey PCMORTLOPMLEFB-ONEGZZNKSA-M

Synonyms: (2E)-3-(4-hydroxy-3,5-dimethoxyphenyl)prop-2-enoate; (E)-sinapate; 3,5-Dimethoxy-4-hydroxycinnamic acid; 3,5-dimethoxy-4-hydroxycinnamate; 3,5-dimethoxy-4-hydroxycinnamic acid; 4-hydroxy-3,5-dimethoxycinnamate; E-sinapate; Sinapic acid

KEGG C00482; MetaCyc SINAPATE; ChEBI 30023

Formed in:
- S-Adenosyl-L-methionine + 5-Hydroxyferulate <=> S-Adenosyl-homocysteine + H+ + Sinapate (rxn01712, EC 2.1.1.68)
- H2O + Sinapine => H+ + Choline + Sinapate (rxn01714, EC 3.1.1.49)
- H2O + NAD + Sinapaldehyde => NADH + 2 H+ + Sinapate (rxn05142, EC 1.2.1.68)
- H2O + NADP + Sinapaldehyde => NADPH + 2 H+ + Sinapate (rxn05143, EC 1.2.1.68)
- NADP + Sinapaldehyde => NADPH + Sinapate (rxn30939)
- Sinapine => Choline + Sinapate (rxn31077)
- 1-O-Sinapoyl-beta-D-glucose + Cyanidin 3-O-glucoside => H+ + Sinapate + Cyanin (rxn40110, EC 2.4.1.299)
- 1-O-Sinapoyl-beta-D-glucose + Pelargonidin 3-glucoside => H+ + Sinapate + Pelargonin (rxn40138)
- 1-O-Sinapoyl-beta-D-glucose + Mirtillin => H+ + Sinapate + Delphin (rxn40139)
- 1-O-Sinapoyl-beta-D-glucose + Cyanidin 3-O-glucoside => H+ + Sinapate + cyanidin-3,5-diglucoside (rxn46056)
- 1-O-Sinapoyl-beta-D-glucose + arabidopsis anthocyanin A9 => H+ + Sinapate + cyanidin 3-O-[2-O-(2-O-(sinapoyl)-bata-D-xylopyranosyl) 6-O-(4-O-(beta-D-glucopyranosyl)-p-coumaroyl-bata-D-glucopyranoside] 5-O-[6-O-(malonyl) bata-D-glucopyranoside] (rxn46332)
Consumed in:
- ATP + CoA + Sinapate <=> PPi + AMP + Sinapoyl-CoA (rxn01590, EC 6.2.1.12)
- UDP-glucose + Sinapate <=> UDP + 1-O-Sinapoyl-beta-D-glucose (rxn01713, EC 2.4.1.120, 2.4.1.126)
- UDP-glucose + Sinapate <=> UDP + H+ + 4-O-beta-D-Glucosyl-sinapate (rxn12174, EC 2.4.1.126)
- Sinapate + UDP-GLUCOSE <=> UDP + 1-O-Sinapoyl-beta-D-glucose (rxn27204, EC 2.4.1.120)
- UDP-glucose + Sinapate => UDP + H+ + 1-Sinapoyl-D-glucose (rxn39908)